NAD(+) synthase
Rhea reaction RHEA:21188 (part 1 of 2)

Enzyme classification: EC 6.3.1.5, NAD(+) synthase
Equation: deamido-NAD(+) + NH4(+) + ATP = AMP + diphosphate + NAD(+) + H(+)
Left side:
- deamido-NAD(+) [deamido-NAD(2−)]: CHEBI:58437; formula C21H24N6O15P2, charge -2; SMILES Nc1ncnc2c1ncn2[C@@H]1O[C@H](COP(=O)([O-])OP(=O)([O-])OC[C@H]2O[C@@H]([n+]3cccc(C(=O)[O-])c3)[C@H](O)[C@@H]2O)[C@@H](O)[C@H]1O
- NH4(+) [ammonium]: CHEBI:28938; formula H4N, charge 1; SMILES [NH4+]
- ATP [ATP(4−)]: CHEBI:30616; formula C10H12N5O13P3, charge -4; SMILES Nc1ncnc2c1ncn2[C@@H]1O[C@H](COP(=O)([O-])OP(=O)([O-])OP(=O)([O-])[O-])[C@@H](O)[C@H]1O
Right side:
- AMP [adenosine 5'-monophosphate(2−)]: CHEBI:456215; formula C10H12N5O7P, charge -2; SMILES Nc1ncnc2c1ncn2[C@@H]1O[C@H](COP(=O)([O-])[O-])[C@@H](O)[C@H]1O
- diphosphate [diphosphate(3−)]: CHEBI:33019; formula HO7P2, charge -3; SMILES O=P([O-])([O-])OP(=O)([O-])O
- NAD(+) [NAD(1−)]: CHEBI:57540; formula C21H26N7O14P2, charge -1; SMILES NC(=O)c1ccc[n+]([C@@H]2O[C@H](COP(=O)([O-])OP(=O)([O-])OC[C@H]3O[C@@H](n4cnc5c(N)ncnc54)[C@H](O)[C@@H]3O)[C@@H](O)[C@H]2O)c1
- H(+) [hydron]: CHEBI:15378; formula H, charge 1; SMILES [H+]
Reaction SMILES (left to right): NC1=NC=NC2=C1N=CN2[C@@H]1O[C@H](COP(=O)([O-])OP(=O)([O-])OC[C@H]2O[C@@H]([N+]3=CC(C(=O)[O-])=CC=C3)[C@H](O)[C@@H]2O)[C@@H](O)[C@H]1O.[H][N+]([H])([H])[H].NC1=NC=NC2=C1N=CN2[C@@H]1O[C@H](COP(=O)([O-])OP(=O)([O-])OP(=O)([O-])[O-])[C@@H](O)[C@H]1O>>NC1=NC=NC2=C1N=CN2[C@@H]1O[C@H](COP(=O)([O-])[O-])[C@@H](O)[C@H]1O.O=P([O-])([O-])OP(=O)([O-])O.NC(=O)C1=CC=C[N+]([C@@H]2O[C@H](COP(=O)([O-])OP(=O)([O-])OC[C@H]3O[C@@H](N4C=NC5=C4N=CN=C5N)[C@H](O)[C@@H]3O)[C@@H](O)[C@H]2O)=C1.[H+]
Status: approved, chemically balanced.
Gene Ontology function: GO:0008795 NAD+ synthase activity
Cross-references: M-CSA M0200; EcoCyc NAD-SYNTH-NH3-RXN; MetaCyc NAD-SYNTH-NH3-RXN; KEGG R00189

Enzymes curated in Swiss-Prot (291 proteins, 291 organisms):
- Bacillus anthracis: nadE, NH(3)-dependent NAD(+) synthetase (Q81RP3; experimental; PMID:17642516)
- Bacillus subtilis (strain 168): nadE, NH(3)-dependent NAD(+) synthetase (P08164; experimental; PMID:7890752)
- Escherichia coli (strain K12): nadE, NH(3)-dependent NAD(+) synthetase (P18843; experimental; PMID:8195100)
- Aeropyrum pernix (strain ATCC 700893 / DSM 11879 / JCM 9820 / NBRC 100138 / K1): nadE, NH(3)-dependent NAD(+) synthetase (Q9YAI1; by sequence model)
- Aliivibrio fischeri (strain ATCC 700601 / ES114) (Vibrio fischeri): nadE, NH(3)-dependent NAD(+) synthetase (Q5DZX4; by sequence model)
- Aliivibrio fischeri (strain MJ11) (Vibrio fischeri): nadE, NH(3)-dependent NAD(+) synthetase (B5ETZ2; by sequence model)
- Aliivibrio salmonicida (strain LFI1238) (Vibrio salmonicida (strain LFI1238)): nadE, NH(3)-dependent NAD(+) synthetase (B6ERM8; by sequence model)
- Alkaliphilus metalliredigens (strain QYMF): nadE, NH(3)-dependent NAD(+) synthetase (A6TQC4; by sequence model)
- Alkaliphilus oremlandii (strain OhILAs) (Clostridium oremlandii (strain OhILAs)): nadE, NH(3)-dependent NAD(+) synthetase (A8MHN7; by sequence model)
- Archaeoglobus fulgidus (strain ATCC 49558 / DSM 4304 / JCM 9628 / NBRC 100126 / VC-16): nadE, NH(3)-dependent NAD(+) synthetase (O29262; by sequence model)
- Bacillus anthracis (strain A0248): nadE, NH(3)-dependent NAD(+) synthetase (C3P7H9; by sequence model)
- Bacillus anthracis (strain CDC 684 / NRRL 3495): nadE, NH(3)-dependent NAD(+) synthetase (C3L5J1; by sequence model)
- Bacillus cereus (strain 03BB102): nadE, NH(3)-dependent NAD(+) synthetase (C1ERC2; by sequence model)
- Bacillus cereus (strain AH187): nadE, NH(3)-dependent NAD(+) synthetase (B7HND7; by sequence model)
- Bacillus cereus (strain AH820): nadE, NH(3)-dependent NAD(+) synthetase (B7JKI8; by sequence model)
- Bacillus cereus (strain ATCC 10987 / NRS 248): nadE, NH(3)-dependent NAD(+) synthetase (Q739R5; by sequence model)
- Bacillus cereus (strain ATCC 14579 / DSM 31 / CCUG 7414 / JCM 2152 / NBRC 15305 / NCIMB 9373 / NCTC 2599 / NRRL B-3711): nadE, NH(3)-dependent NAD(+) synthetase (Q81EI2; by sequence model)
- Bacillus cereus (strain B4264): nadE, NH(3)-dependent NAD(+) synthetase (B7HJC1; by sequence model)
- Bacillus cereus (strain G9842): nadE, NH(3)-dependent NAD(+) synthetase (B7ITB1; by sequence model)
- Bacillus cereus (strain Q1): nadE, NH(3)-dependent NAD(+) synthetase (B9IXY1; by sequence model)
- Bacillus cereus (strain ZK / E33L): nadE, NH(3)-dependent NAD(+) synthetase (Q63CG2; by sequence model)
- Bacillus cytotoxicus (strain DSM 22905 / CIP 110041 / 391-98 / NVH 391-98): nadE, NH(3)-dependent NAD(+) synthetase (A7GNW5; by sequence model)
- Bacillus licheniformis (strain ATCC 14580 / DSM 13 / JCM 2505 / CCUG 7422 / NBRC 12200 / NCIMB 9375 / NCTC 10341 / NRRL NRS-1264 / Gibson 46): nadE, NH(3)-dependent NAD(+) synthetase (Q65NN6; by sequence model)
- Bacillus mycoides (strain KBAB4) (Bacillus weihenstephanensis): nadE, NH(3)-dependent NAD(+) synthetase (A9VRQ8; by sequence model)
- Bacillus pumilus (strain SAFR-032): nadE, NH(3)-dependent NAD(+) synthetase (A8F9S0; by sequence model)
- Bacillus thuringiensis (strain Al Hakam): nadE, NH(3)-dependent NAD(+) synthetase (A0RCZ8; by sequence model)
- Bacillus thuringiensis subsp. konkukian (strain 97-27): nadE, NH(3)-dependent NAD(+) synthetase (Q6HJW8; by sequence model)
- Bacillus velezensis (strain DSM 23117 / BGSC 10A6 / LMG 26770 / FZB42) (Bacillus amyloliquefaciens subsp. plantarum): nadE, NH(3)-dependent NAD(+) synthetase (A7Z159; by sequence model)
- Buchnera aphidicola subsp. Acyrthosiphon pisum (strain 5A): nadE, NH(3)-dependent NAD(+) synthetase (B8D8X4; by sequence model)
- Buchnera aphidicola subsp. Acyrthosiphon pisum (strain APS) (Acyrthosiphon pisum symbiotic bacterium): nadE, NH(3)-dependent NAD(+) synthetase (P57271; by sequence model)
- Buchnera aphidicola subsp. Acyrthosiphon pisum (strain Tuc7): nadE, NH(3)-dependent NAD(+) synthetase (B8D778; by sequence model)
- Buchnera aphidicola subsp. Schizaphis graminum (strain Sg): nadE, NH(3)-dependent NAD(+) synthetase (Q8K9W7; by sequence model)
- Burkholderia ambifaria (strain MC40-6): nadE, NH(3)-dependent NAD(+) synthetase (B1Z0R0; by sequence model)
- Burkholderia cenocepacia (strain ATCC BAA-245 / DSM 16553 / LMG 16656 / NCTC 13227 / J2315 / CF5610) (Burkholderia cepacia (strain J2315)): nadE, NH(3)-dependent NAD(+) synthetase (B4EIP2; by sequence model)
- Burkholderia cenocepacia (strain HI2424): nadE, NH(3)-dependent NAD(+) synthetase (A0B2Y5; by sequence model)
- Burkholderia lata (strain ATCC 17760 / DSM 23089 / LMG 22485 / NCIMB 9086 / R18194 / 383): nadE, NH(3)-dependent NAD(+) synthetase (Q39AM3; by sequence model)
- Burkholderia mallei (strain ATCC 23344): nadE, NH(3)-dependent NAD(+) synthetase (Q62CU8; by sequence model)
- Burkholderia mallei (strain NCTC 10229): nadE, NH(3)-dependent NAD(+) synthetase (A2RXU4; by sequence model)
- Burkholderia mallei (strain NCTC 10247): nadE, NH(3)-dependent NAD(+) synthetase (A3MF00; by sequence model)
- Burkholderia mallei (strain SAVP1): nadE, NH(3)-dependent NAD(+) synthetase (A1UW43; by sequence model)
- Burkholderia orbicola (strain AU 1054): nadE, NH(3)-dependent NAD(+) synthetase (Q1BQX0; by sequence model)
- Burkholderia orbicola (strain MC0-3): nadE, NH(3)-dependent NAD(+) synthetase (B1K5T6; by sequence model)
- Burkholderia pseudomallei (strain 1106a): nadE, NH(3)-dependent NAD(+) synthetase (A3P6S9; by sequence model)
- Burkholderia pseudomallei (strain 1710b): nadE, NH(3)-dependent NAD(+) synthetase (Q3JL79; by sequence model)
- Burkholderia pseudomallei (strain K96243): nadE, NH(3)-dependent NAD(+) synthetase (Q63K83; by sequence model)
- Campylobacter hominis (strain ATCC BAA-381 / DSM 21671 / CCUG 45161 / LMG 19568 / NCTC 13146 / CH001A): nadE, NH(3)-dependent NAD(+) synthetase (A7I243; by sequence model)
- Campylobacter jejuni (strain RM1221): nadE, NH(3)-dependent NAD(+) synthetase (Q5HUY2; by sequence model)
- Campylobacter jejuni subsp. doylei (strain ATCC BAA-1458 / RM4099 / 269.97): nadE, NH(3)-dependent NAD(+) synthetase (A7H439; by sequence model)
- Campylobacter jejuni subsp. jejuni serotype O:2 (strain ATCC 700819 / NCTC 11168): nadE, NH(3)-dependent NAD(+) synthetase (Q9PPB0; by sequence model)
- Campylobacter jejuni subsp. jejuni serotype O:23/36 (strain 81-176): nadE, NH(3)-dependent NAD(+) synthetase (A1VZF8; by sequence model)
- Campylobacter jejuni subsp. jejuni serotype O:6 (strain 81116 / NCTC 11828): nadE, NH(3)-dependent NAD(+) synthetase (A8FLM3; by sequence model)
- Carboxydothermus hydrogenoformans (strain ATCC BAA-161 / DSM 6008 / Z-2901): nadE, NH(3)-dependent NAD(+) synthetase (Q3ABX6; by sequence model)
- Chlorobaculum parvum (strain DSM 263 / NCIMB 8327) (Chlorobium vibrioforme subsp. thiosulfatophilum): nadE, NH(3)-dependent NAD(+) synthetase (B3QM51; by sequence model)
- Chlorobaculum tepidum (strain ATCC 49652 / DSM 12025 / NBRC 103806 / TLS) (Chlorobium tepidum): nadE, NH(3)-dependent NAD(+) synthetase (Q8KEX2; by sequence model)
- Chlorobium luteolum (strain DSM 273 / BCRC 81028 / 2530) (Pelodictyon luteolum): nadE, NH(3)-dependent NAD(+) synthetase (Q3B5D4; by sequence model)
- Chlorobium phaeobacteroides (strain BS1): nadE, NH(3)-dependent NAD(+) synthetase (B3ELE3; by sequence model)
- Chlorobium phaeobacteroides (strain DSM 266 / SMG 266 / 2430): nadE, NH(3)-dependent NAD(+) synthetase (A1BEN4; by sequence model)
- Chlorobium phaeovibrioides (strain DSM 265 / 1930) (Prosthecochloris vibrioformis (strain DSM 265)): nadE, NH(3)-dependent NAD(+) synthetase (A4SFG4; by sequence model)
- Citrobacter koseri (strain ATCC BAA-895 / CDC 4225-83 / SGSC4696): nadE, NH(3)-dependent NAD(+) synthetase (A8AHD1; by sequence model)
- Coprothermobacter proteolyticus (strain ATCC 35245 / DSM 5265 / OCM 4 / BT): nadE, NH(3)-dependent NAD(+) synthetase (B5Y8Q4; by sequence model)
- Corynebacterium efficiens (strain DSM 44549 / YS-314 / AJ 12310 / JCM 11189 / NBRC 100395): nadE, NH(3)-dependent NAD(+) synthetase (Q8FMS2; by sequence model)
- Corynebacterium glutamicum (strain ATCC 13032 / DSM 20300 / JCM 1318 / BCRC 11384 / CCUG 27702 / LMG 3730 / NBRC 12168 / NCIMB 10025 / NRRL B-2784 / 534): nadE, NH(3)-dependent NAD(+) synthetase (Q8NMN7; by sequence model)
- Corynebacterium glutamicum (strain R): nadE, NH(3)-dependent NAD(+) synthetase (A4QGT5; by sequence model)
- Cronobacter sakazakii (strain ATCC BAA-894) (Enterobacter sakazakii): nadE, NH(3)-dependent NAD(+) synthetase (A7MNW9; by sequence model)
- Deinococcus geothermalis (strain DSM 11300 / CIP 105573 / AG-3a): nadE, NH(3)-dependent NAD(+) synthetase (Q1IYR1; by sequence model)
- Deinococcus radiodurans (strain ATCC 13939 / DSM 20539 / JCM 16871 / CCUG 27074 / LMG 4051 / NBRC 15346 / NCIMB 9279 / VKM B-1422 / R1): nadE, NH(3)-dependent NAD(+) synthetase (Q9RYV5; by sequence model)
- Ectopseudomonas mendocina (strain ymp) (Pseudomonas mendocina): nadE, NH(3)-dependent NAD(+) synthetase (A4XS59; by sequence model)
- Enterobacter sp. (strain 638): nadE, NH(3)-dependent NAD(+) synthetase (A4W9K3; by sequence model)
- Enterococcus faecalis (strain ATCC 700802 / V583): nadE, NH(3)-dependent NAD(+) synthetase (Q830Y9; by sequence model)
- Erwinia tasmaniensis (strain DSM 17950 / CFBP 7177 / CIP 109463 / NCPPB 4357 / Et1/99): nadE, NH(3)-dependent NAD(+) synthetase (B2VEK0; by sequence model)
- Escherichia coli (strain 55989 / EAEC): nadE, NH(3)-dependent NAD(+) synthetase (B7L6L4; by sequence model)
- Escherichia coli (strain ATCC 8739 / DSM 1576 / NBRC 3972 / NCIMB 8545 / WDCM 00012 / Crooks): nadE, NH(3)-dependent NAD(+) synthetase (B1IPJ0; by sequence model)
- Escherichia coli (strain K12 / DH10B): nadE, NH(3)-dependent NAD(+) synthetase (B1XGK1; by sequence model)
- Escherichia coli (strain K12 / MC4100 / BW2952): nadE, NH(3)-dependent NAD(+) synthetase (C4ZZ96; by sequence model)
- Escherichia coli (strain SE11): nadE, NH(3)-dependent NAD(+) synthetase (B6IBG0; by sequence model)
- Escherichia coli (strain SMS-3-5 / SECEC): nadE, NH(3)-dependent NAD(+) synthetase (B1LDZ1; by sequence model)
- Escherichia coli (strain UTI89 / UPEC): nadE, NH(3)-dependent NAD(+) synthetase (Q1RB54; by sequence model)
- Escherichia coli O127:H6 (strain E2348/69 / EPEC): nadE, NH(3)-dependent NAD(+) synthetase (B7USC1; by sequence model)
- Escherichia coli O139:H28 (strain E24377A / ETEC): nadE, NH(3)-dependent NAD(+) synthetase (A7ZMK7; by sequence model)
- Escherichia coli O157:H7: nadE, NH(3)-dependent NAD(+) synthetase (Q8XDZ9; by sequence model)
- Escherichia coli O157:H7 (strain EC4115 / EHEC): nadE, NH(3)-dependent NAD(+) synthetase (B5YQ27; by sequence model)
- Escherichia coli O17:K52:H18 (strain UMN026 / ExPEC): nadE, NH(3)-dependent NAD(+) synthetase (B7N576; by sequence model)
- Escherichia coli O1:K1 / APEC: nadE, NH(3)-dependent NAD(+) synthetase (A1ABS1; by sequence model)
- Escherichia coli O45:K1 (strain S88 / ExPEC): nadE, NH(3)-dependent NAD(+) synthetase (B7MAV1; by sequence model)
- Escherichia coli O6:H1 (strain CFT073 / ATCC 700928 / UPEC): nadE, NH(3)-dependent NAD(+) synthetase (Q8FH06; by sequence model)
- Escherichia coli O6:K15:H31 (strain 536 / UPEC): nadE, NH(3)-dependent NAD(+) synthetase (Q0TH90; by sequence model)
- Escherichia coli O7:K1 (strain IAI39 / ExPEC): nadE, NH(3)-dependent NAD(+) synthetase (B7NT37; by sequence model)
- Escherichia coli O8 (strain IAI1): nadE, NH(3)-dependent NAD(+) synthetase (B7M1F2; by sequence model)
- Escherichia coli O81 (strain ED1a): nadE, NH(3)-dependent NAD(+) synthetase (B7MVL9; by sequence model)
- Escherichia coli O9:H4 (strain HS): nadE, NH(3)-dependent NAD(+) synthetase (A8A0T1; by sequence model)
- Escherichia fergusonii (strain ATCC 35469 / DSM 13698 / CCUG 18766 / IAM 14443 / JCM 21226 / LMG 7866 / NBRC 102419 / NCTC 12128 / CDC 0568-73): nadE, NH(3)-dependent NAD(+) synthetase (B7LQ52; by sequence model)
- Exiguobacterium artemiae (strain DSM 17290 / CCUG 55495 / CIP 109462 / JCM 13490 / 255-15) (Exiguobacterium sibiricum): nadE, NH(3)-dependent NAD(+) synthetase (B1YJ94; by sequence model)
- Exiguobacterium sp. (strain ATCC BAA-1283 / AT1b): nadE, NH(3)-dependent NAD(+) synthetase (C4L5A2; by sequence model)
- Finegoldia magna (strain ATCC 29328 / DSM 20472 / WAL 2508) (Peptostreptococcus magnus): nadE, NH(3)-dependent NAD(+) synthetase (B0S1S2; by sequence model)
- Fusobacterium nucleatum subsp. nucleatum (strain ATCC 25586 / DSM 15643 / BCRC 10681 / CIP 101130 / JCM 8532 / KCTC 2640 / LMG 13131 / VPI 4355): nadE, NH(3)-dependent NAD(+) synthetase (Q8REA7; by sequence model)
- Geotalea uraniireducens (strain Rf4) (Geobacter uraniireducens): nadE, NH(3)-dependent NAD(+) synthetase (A5G7Y9; by sequence model)
- Halalkalibacterium halodurans (strain ATCC BAA-125 / DSM 18197 / FERM 7344 / JCM 9153 / C-125) (Bacillus halodurans): nadE, NH(3)-dependent NAD(+) synthetase (Q9KAK2; by sequence model)
- Halobacterium salinarum (strain ATCC 29341 / DSM 671 / R1): nadE, NH(3)-dependent NAD(+) synthetase (B0R6W9; by sequence model)
- Halobacterium salinarum (strain ATCC 700922 / JCM 11081 / NRC-1) (Halobacterium halobium): nadE, NH(3)-dependent NAD(+) synthetase (Q9HNM7; by sequence model)
- Helicobacter acinonychis (strain Sheeba): nadE, NH(3)-dependent NAD(+) synthetase (Q17X65; by sequence model)
- Helicobacter hepaticus (strain ATCC 51449 / 3B1): nadE, NH(3)-dependent NAD(+) synthetase (Q7VHF9; by sequence model)
- Helicobacter pylori (strain ATCC 700392 / 26695) (Campylobacter pylori): nadE, NH(3)-dependent NAD(+) synthetase (O25096; by sequence model)
- Helicobacter pylori (strain DSM 105292 / G27): nadE, NH(3)-dependent NAD(+) synthetase (B5ZA97; by sequence model)
- Helicobacter pylori (strain HPAG1): nadE, NH(3)-dependent NAD(+) synthetase (Q1CUH2; by sequence model)
- Helicobacter pylori (strain J99 / ATCC 700824) (Campylobacter pylori J99): nadE, NH(3)-dependent NAD(+) synthetase (Q9ZMB0; by sequence model)
- Helicobacter pylori (strain P12): nadE, NH(3)-dependent NAD(+) synthetase (B6JKQ6; by sequence model)
- Helicobacter pylori (strain Shi470): nadE, NH(3)-dependent NAD(+) synthetase (B2USG0; by sequence model)
- Hyperthermus butylicus (strain DSM 5456 / JCM 9403 / PLM1-5): nadE, NH(3)-dependent NAD(+) synthetase (A2BLB9; by sequence model)
- Lacticaseibacillus casei (strain BL23) (Lactobacillus casei): nadE, NH(3)-dependent NAD(+) synthetase (B3W8T2; by sequence model)
- Lacticaseibacillus paracasei (strain ATCC 334 / BCRC 17002 / CCUG 31169 / CIP 107868 / KCTC 3260 / NRRL B-441) (Lactobacillus paracasei): nadE, NH(3)-dependent NAD(+) synthetase (Q037P8; by sequence model)
- Lactiplantibacillus plantarum (strain ATCC BAA-793 / NCIMB 8826 / WCFS1) (Lactobacillus plantarum): nadE, NH(3)-dependent NAD(+) synthetase (Q88Z14; by sequence model)
- Lactobacillus gasseri (strain ATCC 33323 / DSM 20243 / BCRC 14619 / CIP 102991 / JCM 1131 / KCTC 3163 / NCIMB 11718 / NCTC 13722 / AM63): nadE, NH(3)-dependent NAD(+) synthetase (Q041J1; by sequence model)
- Lactobacillus johnsonii (strain CNCM I-12250 / La1 / NCC 533): nadE, NH(3)-dependent NAD(+) synthetase (Q74I36; by sequence model)
- Lactococcus lactis subsp. cremoris (strain MG1363): nadE, NH(3)-dependent NAD(+) synthetase (A2RL82; by sequence model)
- Lactococcus lactis subsp. cremoris (strain SK11): nadE, NH(3)-dependent NAD(+) synthetase (Q02Z86; by sequence model)
- Lactococcus lactis subsp. lactis (strain IL1403) (Streptococcus lactis): nadE, NH(3)-dependent NAD(+) synthetase (Q9CGJ4; by sequence model)
- Latilactobacillus sakei subsp. sakei (strain 23K) (Lactobacillus sakei subsp. sakei): nadE, NH(3)-dependent NAD(+) synthetase (Q38VA7; by sequence model)
- Leifsonia xyli subsp. xyli (strain CTCB07): nadE, NH(3)-dependent NAD(+) synthetase (Q6AER9; by sequence model)
- Levilactobacillus brevis (strain ATCC 367 / BCRC 12310 / CIP 105137 / JCM 1170 / LMG 11437 / NCIMB 947 / NCTC 947) (Lactobacillus brevis): nadE, NH(3)-dependent NAD(+) synthetase (Q03SX9; by sequence model)
- Ligilactobacillus salivarius (strain UCC118) (Lactobacillus salivarius): nadE, NH(3)-dependent NAD(+) synthetase (Q1WSR2; by sequence model)
- Limosilactobacillus fermentum (strain NBRC 3956 / LMG 18251) (Lactobacillus fermentum): nadE, NH(3)-dependent NAD(+) synthetase (B2GA98; by sequence model)
- Limosilactobacillus reuteri (strain DSM 20016) (Lactobacillus reuteri): nadE, NH(3)-dependent NAD(+) synthetase (A5VI81; by sequence model)
- Limosilactobacillus reuteri subsp. reuteri (strain JCM 1112) (Lactobacillus reuteri): nadE, NH(3)-dependent NAD(+) synthetase (B2G5Q7; by sequence model)
- Listeria innocua serovar 6a (strain ATCC BAA-680 / CLIP 11262): nadE, NH(3)-dependent NAD(+) synthetase (Q92CU3; by sequence model)
- Listeria monocytogenes serotype 4a (strain HCC23): nadE, NH(3)-dependent NAD(+) synthetase (B8DCC1; by sequence model)
- Listeria monocytogenes serotype 4b (strain CLIP80459): nadE, NH(3)-dependent NAD(+) synthetase (C1L207; by sequence model)
- Listeria monocytogenes serotype 4b (strain F2365): nadE, NH(3)-dependent NAD(+) synthetase (Q720Y0; by sequence model)
- Listeria monocytogenes serovar 1/2a (strain ATCC BAA-679 / EGD-e): nadE, NH(3)-dependent NAD(+) synthetase (Q8Y825; by sequence model)
- Listeria welshimeri serovar 6b (strain ATCC 35897 / DSM 20650 / CCUG 15529 / CIP 8149 / NCTC 11857 / SLCC 5334 / V8): nadE, NH(3)-dependent NAD(+) synthetase (A0AHK4; by sequence model)
- Lysinibacillus sphaericus (strain C3-41): nadE, NH(3)-dependent NAD(+) synthetase (B1HTT1; by sequence model)
- Malacoplasma penetrans (strain HF-2) (Mycoplasma penetrans): nadE, NH(3)-dependent NAD(+) synthetase (Q8EWK9; by sequence model)
- Mannheimia succiniciproducens (strain KCTC 0769BP / MBEL55E): nadE, NH(3)-dependent NAD(+) synthetase (Q65RB5; by sequence model)
- Mesoplasma florum (strain ATCC 33453 / NBRC 100688 / NCTC 11704 / L1) (Acholeplasma florum): nadE, NH(3)-dependent NAD(+) synthetase (Q6F0U4; by sequence model)
- Mesorhizobium japonicum (strain LMG 29417 / CECT 9101 / MAFF 303099) (Mesorhizobium loti (strain MAFF 303099)): nadE, NH(3)-dependent NAD(+) synthetase (Q988H0; by sequence model)
- Methanocaldococcus jannaschii (strain ATCC 43067 / DSM 2661 / JAL-1 / JCM 10045 / NBRC 100440) (Methanococcus jannaschii): nadE, NH(3)-dependent NAD(+) synthetase (Q58747; by sequence model)
- Methanococcoides burtonii (strain DSM 6242 / NBRC 107633 / OCM 468 / ACE-M): nadE, NH(3)-dependent NAD(+) synthetase (Q12V31; by sequence model)
- Methanococcus aeolicus (strain ATCC BAA-1280 / DSM 17508 / OCM 812 / Nankai-3): nadE, NH(3)-dependent NAD(+) synthetase (A6UUS4; by sequence model)
- Methanopyrus kandleri (strain AV19 / DSM 6324 / JCM 9639 / NBRC 100938): nadE, NH(3)-dependent NAD(+) synthetase (Q8TVH1; by sequence model)
- Methanoregula boonei (strain DSM 21154 / JCM 14090 / 6A8): nadE, NH(3)-dependent NAD(+) synthetase (A7IAS7; by sequence model)
- Methanosarcina acetivorans (strain ATCC 35395 / DSM 2834 / JCM 12185 / C2A): nadE, NH(3)-dependent NAD(+) synthetase (Q8TK88; by sequence model)
- Methanosarcina mazei (strain ATCC BAA-159 / DSM 3647 / Goe1 / Go1 / JCM 11833 / OCM 88) (Methanosarcina frisia): nadE, NH(3)-dependent NAD(+) synthetase (Q8PZP6; by sequence model)
- Methanothermobacter thermautotrophicus (strain ATCC 29096 / DSM 1053 / JCM 10044 / NBRC 100330 / Delta H) (Methanobacterium thermoautotrophicum): nadE, NH(3)-dependent NAD(+) synthetase (O27554; by sequence model)
